Examples of the highest-scoring pathways
Metabolic pathway alignment between species using a comprehensive and flexible similarity measure. Yunlei Li, et al. BMC Syst Biol. 2008;2:111-111. PMC2677397, F5

Examples of the highest-scoring pathways. a. One of the highest-scoring pathways in Query 3, which is involved in biotin metabolism. b. One of the highest-scoring pathways in Query 2, but not in Query 1 or Query 4. The last building block is a "dg", which contains one unique reaction in E. coli, and constitutes an alternative pathway (see text). Involved KEGG maps include: phenylalanine, tyrosine and tryptophan biosynthesis; benzoxazinone biosynthesis; tryptophan metabolism; nitrogen metabolism. c. One of the highest-scoring pathways in Query 5, but not in Query 2. Involved KEGG maps include: urea cycle and metabolism of amino groups; alanine and aspartate metabolism; arginine and proline metabolism.
